2 Bisphenol A <=> 4-Methyl-2,4-bis-(p-hydroxyphenyl)pent-1-ene
KEGG reaction R06880

## Equation
2 Bisphenol A <=> 4-Methyl-2,4-bis-(p-hydroxyphenyl)pent-1-ene

## Compounds
* Bisphenol A (C13624, C15H16O2)
* 4-Methyl-2,4-bis-(p-hydroxyphenyl)pent-1-ene (C13625, C18H20O2)

## Substrate-product pairs
* Bisphenol A / 4-Methyl-2,4-bis-(p-hydroxyphenyl)pent-1-ene (RC02937)
* Bisphenol A / 4-Methyl-2,4-bis-(p-hydroxyphenyl)pent-1-ene (RC02946)

## Pathways
* Bisphenol degradation (map00363)
* Microbial metabolism in diverse environments (map01120)

## Comment
* oxidative cleavage and dimerization
* possibly intermediate (isopropenylphenol radical)
